Pathway: urea degradation
Organism: Helicobacter hepaticus (strain ATCC 51449 / 3B1)

Class: Nitrogen metabolism

Sub-pathway: CO(2) and NH(3) from urea (urease route)
Step 1 of 1: Urease subunit alpha, gene ureA (HH_0407), UniProt Q93PJ5, EC 3.5.1.5
  urea + 2 H2O + H(+) = hydrogencarbonate + 2 NH4(+) [RHEA:20557]
  Location: Cytoplasm
  Evidence for the pathway: by sequence model
Step 1 of 1: Urease subunit beta, gene ureB (HH_0408), UniProt Q93PJ4, EC 3.5.1.5
  urea + 2 H2O + H(+) = hydrogencarbonate + 2 NH4(+) [RHEA:20557]
  Cofactors: Ni cation
  Location: Cytoplasm
  Evidence for the pathway: by sequence model
